The human 42 Kb INK4-ARF (CDKN2A/B) locus (not to scale) and its participation in two pathways controlling cell-cycling and differentiation
A Tox21 Approach to Altered Epigenetic Landscapes: Assessing Epigenetic Toxicity Pathways Leading to Altered Gene Expression and Oncogenic Transformation In Vitro. Craig L. Parfett, et al. Int J Mol Sci. 2017 Jun;18(6):1179. PMC5486002, F1

Schematic representation of the human 42 Kb INK4-ARF (CDKN2A/B) locus (not to scale) and its participation in two pathways controlling cell-cycling and differentiation. Two pathway branches leading to tumor suppression originate from the locus, influencing E2F1 transcription factor availability (large blue arrow) and the p53 protein stability (large red arrow). Suppressive chromatin states and/or DNA methylation (red Xs) can silence gene expression from the locus. Expression of p16 and p15 is controlled by a collection of activating and repressive transcription factors (not shown). When expressed, p16 and p15 bind to cyclin-dependent kinases (CDK4 and CDK6) which inhibits their phosphorylation of the retinoblastoma tumor suppressor protein (pRB) (small bule arrows). Hypophosphorylation of pRB and its homologues (p107, p130) due to lack of cyclin-dependent kinase activity allows them to sequester E2F1 transcription factor and prevent its transport to the nucleus, where it would otherwise activate a battery of genes involved in cell proliferation and stem cell renewal. Expression of p14/ARF inhibits the E3 ubiquitin ligase activity of MDM2 (mouse double minute 2) thereby stabilizing p53 transcription factor, resulting in up-regulated expression of its target genes promoting apoptosis and inhibiting proliferation. One p21 inhibitor of CDK2 (cyclin-dependent kinase 2) which targets pRB. One important cross connection between the two branches is indicated, operating through the cyclin-dependent kinase inhibitor, p21/CIP1/WAF1. Normal inhibitory interactions between components within the two pathways are indicated by black Xs. Not indicated are many other interconnections between the two signaling circuits that provide both complexity and redundancy to the pathways, a topic covered more thoroughly by references provided herein.

Possible Homo sapiens genes, matched automatically to the figure's text: MDM2, CDK6, CDK4, E2F1
